# (Gal)1 (LRha)1 (Man2Ac)1 (*)2
KEGG glycan G12615

## Properties
- Composition: (Gal)1 (LRha)1 (Man2Ac)1 (*)2

## Cross-references
- GlyTouCan: G42886IQ
- JCGGDB: JCGG-STR016718

## References
- Galbraith L and Wilkinson SG. Structural studies of the O-specific side-chain of lipopolysaccharide from Burkholderia gladioli pv. gladioli strain NCPPB 1891. Carbohydr Res 303:245-9 (1997) PMID:9352638
